Source: MetaCyc pathway diagram

Processes:
1. glutathione + a poly γ-glutamylcysteine-β-alanine => a poly γ-glutamylcysteine-β-alanine + gly
   catalysed by: homophytochelatin synthase / glutathione gamma-glutamylcysteinyltransferase
2. glutathione + homoglutathione => γ-Glu-Cys-γ-Glu-Cys-β-Ala + gly
   catalysed by: homophytochelatin synthase / glutathione gamma-glutamylcysteinyltransferase (needs or is activated by Zn2+, Cu2+, Cd2+, Fe3+); homophytochelatin synthase (needs or is activated by Cd2+, Cu2+, Zn2+)

Pathway name: homophytochelatin biosynthesis

Identifier: PWY-6841
